A compound

[Properties]
  Formula: C21H22N2O5S
  Exact mass: 414.1249
  Mol weight: 414.48

Name of this compound: Nafcillin
KEGG compound C07250

[Comment]
  Same as: D08242

[Cross-references]
  CAS: 147-52-4
  PubChem: 9459
  PDB-CCD: NFN[PDBj]
  NIKKAJI: J10.134F
